col2a1b (ZFIN:ZDB-GENE-050302-9)
Organism: Danio rerio
Type: Gene Ontology causal activity model

Annotated activities:
- col2a1b acts causally upstream of or within fin development [PMID 21420398]
- col2a1b acts causally upstream of or within fin morphogenesis [PMID 21420398]